KCNE1-KCNQ1 complex
Homo sapiens, CORUM

• KCNQ1 and KCNE1 binding generates the IKS K+ current, which is important for the cardiac action potential repolarization. KCNQ1 helix C interacts with the KCNE1 distal C-terminus.

Functions: voltage-gated potassium channel activity; potassium channel activity; voltage-gated potassium channel complex; potassium channel complex; potassium ion transmembrane transport
Disease: Mutations in KCNE1 and KCNQ1 cause long QT syndrome (LQT) and atrial fibrillation. (PMID: 25037568)
Cell line: HEK 293 cells
Purification: coimmunoprecipitation; pull down
Reference: PMID 19521339

Subunits (2):
- KCNE1 (potassium voltage-gated channel subfamily E regulatory subunit 1): Potassium voltage-gated channel subfamily E member 1
- KCNQ1 (potassium voltage-gated channel subfamily Q member 1): Potassium voltage-gated channel subfamily KQT member 1
